MNXR102881: Phospholipase A2 (C16:0,C18:1)

Reaction: (9Z)-octadecenoate (MNXM1364393) + Lysophosphatidylcholine (homo sapiens, C16:0) cytosol (MNXM146409) = Phosphatidylcholine (homo sapiens, C16:0, C18:1) cytosol (MNXM147275) + H2O (WATER)
Not balanced or not checked.
Compounds:
- (9Z)-octadecenoate (MNXM1364393; chebi:30823), C18H33O2, charge -1, SMILES CCCCCCCC/C=C\CCCCCCCC(=O)[O-]
- Lysophosphatidylcholine (homo sapiens, C16:0) cytosol (MNXM146409; biggM:lpchol_hs_16_0)
- Phosphatidylcholine (homo sapiens, C16:0, C18:1) cytosol (MNXM147275; biggM:pchol_hs_16_0_18_1)
- H2O (WATER; mnx:WATER), H2O, charge 0, SMILES [H]O[H]

The same reaction in each source database:
- BiGG PLA2_2_16_0_18_1 (Phospholipase A2 (C16:0,C18:1)): H+ + Octadecenoate (n-C18:1) + Lysophosphatidylcholine (homo sapiens, C16:0) cytosol = H2O H2O + Phosphatidylcholine (homo sapiens, C16:0, C18:1) cytosol
